An enzyme

## Reaction
  O-acetyl-L-homoserine + methanethiol = L-methionine + acetate

## Reactions in KEGG
  O-Acetyl-L-serine + Thiosulfate + Thioredoxin + H+ <=> L-Cysteine + Sulfite + Thioredoxin disulfide + Acetate (R04859)
  O-Acetyl-L-homoserine + Hydrogen sulfide <=> L-Homocysteine + Acetate (R01287)
  O-Acetyl-L-homoserine + Methanethiol <=> L-Methionine + Acetate (R00651)

## Substrates
  O-acetyl-L-homoserine; methanethiol

## Products
  L-methionine; acetate

## Pathways
  Cysteine and methionine metabolism (map00270)
  Metabolic pathways (map01100)

The enzyme described above: O-acetylhomoserine aminocarboxypropyltransferase
EC 2.5.1.49
Class: Transferases > Transferring alkyl or aryl groups, other than methyl groups > Transferring alkyl or aryl groups, other than methyl groups (only sub-subclass identified to date)
Systematic name: O-acetyl-L-homoserine:methanethiol 3-amino-3-carboxypropyltransferase
Also called: O-acetyl-L-homoserine acetate-lyase (adding methanethiol); O-acetyl-L-homoserine sulfhydrolase; O-acetylhomoserine (thiol)-lyase; O-acetylhomoserine sulfhydrolase; methionine synthase (misleading)

## Comment
  Also reacts with other thiols and H2S, producing homocysteine or thioethers. The name methionine synthase is more commonly applied to EC 2.1.1.13, methionine synthase. The enzyme from baker's yeast also catalyses the reaction of EC 2.5.1.47 cysteine synthase, but more slowly.

## Orthologs
  O-acetylhomoserine (thiol)-lyase (metY, K01740)
  O-acetylhomoserine/O-acetylserine sulfhydrylase (MET17, K17069): budding yeast MET17

## History
  EC 2.5.1.49 created 1972 as EC 4.2.99.10, transferred 2002 to EC 2.5.1.49

## References
  Kerr D. O-Acetylhomoserine sulfhydrylase (Neurospora). Methods Enzymol 17B:446-450 (1971)
  Smith IK and Thompson JF. Utilization of S-methylcysteine and methylmercaptan by methionineless mutants of Neurospora and the pathway of their conversion to methionine. II. Enzyme studies. Biochim Biophys Acta 184:130-8 (1969) PMID:5791104
  Yamagata S and Takeshima K. O-Acetylserine and O-acetylhomoserine sulfhydrylase of yeast. Further purification and characterization as a pyridoxal enzyme. J Biochem 80:777-85 (1976) PMID:795806
  Yamagata S. O-Acetylserine and O-acetylhomoserine sulfhydrylase of yeast. Subunit structure. J Biochem 80:787-97 (1976) PMID:795807
  Yamagata S et al. Evidence for the identity of O-acetylserine sulfhydrylase with O-acetylhomoserine sulfhydrylase in yeast. J Biochem (Tokyo) 75:1221-9 (1974) PMID:4609980
  Yamagata S. Roles of O-acetyl-L-homoserine sulfhydrylases in micro-organisms. Biochimie 71:1125-43 (1989) PMID:2517474
  Shimizu H et al. Cloning and overexpression of the oah1 gene encoding O-acetyl-L-homoserine sulfhydrylase of Thermus thermophilus HB8 and characterization of the gene product. Biochim Biophys Acta 1549:61-72 (2001) PMID:11566369
